Reaction: formaldehyde (MNXM1364673) + a reduced electron-transfer flavoprotein (MNXM2229) + methylamine (MNXM255) = an oxidized electron-transfer flavoprotein (MNXM53428) + dimethylamine (MNXM796) + H2O (WATER)
Not balanced or not checked.

The same reaction in each source database:
- MetaCyc: dimethylamine + H2O + an oxidized electron-transfer flavoprotein + H+ => formaldehyde + methylamine + a reduced electron-transfer flavoprotein
- ModelSEED: H2O + H+ + (CH3)2NH + ETF-Oxidized = Formaldehyde + Methanamine + ETF-Reduced

Names: DMADh; 1.5.8.1-RXN.c; dimethylamine dehydrogenase; dimethylamine:electron-transferring flavoprotein oxidoreductase
EC numbers: 1.5.8.1 (dimethylamine dehydrogenase)
Source identifiers: MetaCyc 1.5.8.1-RXN, ModelSEED rxn17252
MetaNetX MNXR114988
